hsa-miR-4763-5p
Mus musculus, miRTarBase

Content: experimentally tested microRNA to target interactions; genes are those of the organism named

Weak evidence from HITS-CLIP聽, PMID 24038734 (1):
- Wars1 (tryptophanyl-tRNA synthetase1)
